Possible Homo sapiens genes, matched automatically to the figure's text: OMP, DCD, DUT

Caption: The deoxycytidine biosynthetic pathway. The steps engineered in this study are indicated by the bold arrows and lines. Components of the catabolic pathways are as follows: carAB carbamoyl phosphate synthase, pyrBI aspartate-carbamoyl transferase, pyrC dihydroorotase, pyrD dihydroorotate oxidase, pyrE orotate phosphoribosyl transferase, pyrF OMP decarboxylase, pyrG CTP synthetase, pyrH UMP kinase, yfbR dCMP phosphohydrolase, nrdCAB nucleotide diphosphate reductase, thyA thymidylate synthase, dcd dCTP deaminase, udk uridine kinase, deoA thymidine phosphorylase, tdk thymidine kinase, udp uridine phosphorylase, dut deoxyribonucleotide triphosphatase, ndk nucleotide diphosphate kinase, tmk TMP kinase, cdd cytidine deaminase, codA cytosine deaminase, deoD purine nucleoside phosphorylase, rihA, rihB ribosyl pyrimidine nucleosidase, cmk cytidylate kinase, purR purine repressor, pepA aminopeptidase A, argR arginine repressor.
Paper: Deoxycytidine production by a metabolically engineered Escherichia coli strain. Jin-Sook Kim, et al. Microb Cell Fact. 2015;14:98. PMC4491880, F1
Pathway figure: Deoxycytidine biosynthetic pathway
